MNXR192719: selenophosphate:5-methylaminomethyl-2-(S-geranyl)thiouridine34 selenophosphatetransferase

Reaction: 5-Methylaminomethyl-2-(S-geranyl)thiouridine in tRNA (MNXM1133127) + selenophosphate (MNXM1339) + 3 H(+) (MNXM1) = 5-Methylaminomethyl-2-(Se-phospho)selenouridine in tRNA (MNXM1133128) + (2E)-thiogeraniol (MNXM747298)
Mass and charge balanced.
EC numbers: 2.9.1.3 (tRNA 2-selenouridine synthase)

The same reaction in each source database:
- KEGG R12582 (selenophosphate:5-methylaminomethyl-2-(S-geranyl)thiouridine34 selenophosphatetransferase): Selenophosphoric acid + 5-Methylaminomethyl-2-(S-geranyl)thiouridine in tRNA <=> 5-Methylaminomethyl-2-(Se-phospho)selenouridine in tRNA + (2E)-3,7-Dimethylocta-2,6-diene-1-thiol
